Protein lipoylation via endogenous pathway in Caenorhabditis elegans

Class: Protein modification

Sub-pathway: protein N(6)-(lipoyl)lysine from octanoyl-[acyl-carrier-protein]
Step 2 of 2: Lipoyl synthase, mitochondrial, gene lias-1, UniProt Q21452, EC 2.8.1.8
  [[Fe-S] cluster scaffold protein carrying a second [4Fe-4S](2+) cluster] + N(6)-octanoyl-L-lysyl-[protein] + 2 oxidized [2Fe-2S]-[ferredoxin] + 2 S-adenosyl-L-methionine + 4 H(+) = [[Fe-S] cluster scaffold protein] + N(6)-[(R)-dihydrolipoyl]-L-lysyl-[protein] + 4 Fe(3+) + 2 hydrogen sulfide + 2 5'-deoxyadenosine + 2 L-methionine + 2 reduced [2Fe-2S]-[ferredoxin] [RHEA:16585]
  Cofactors: [4Fe-4S] cluster
  Location: Mitochondrion
  Evidence for the pathway: by sequence model
